Propylene Glycol
Mus musculus, Comparative Toxicogenomics Database, MeSH D019946

Interactions in context:
- [Acetaminophen co-treated with Propylene Glycol] results in increased expression of ABCC2 mRNA (PMID 17934960)
- [Acetaminophen co-treated with Propylene Glycol] results in increased expression of ABCC3 mRNA (PMID 17934960)
- [Acetaminophen co-treated with Propylene Glycol] results in increased expression of ABCC4 mRNA (PMID 17934960)
- [Propylene Glycol co-treated with TGFB1 protein] results in increased phosphorylation of MAPK1 protein (PMID 21216973)
- Quercetin promotes the reaction [[Propylene Glycol co-treated with TGFB1 protein] results in increased phosphorylation of MAPK1 protein] (PMID 21216973)
- [Propylene Glycol co-treated with TGFB1 protein] results in increased phosphorylation of MAPK3 protein (PMID 21216973)
- Quercetin promotes the reaction [[Propylene Glycol co-treated with TGFB1 protein] results in increased phosphorylation of MAPK3 protein] (PMID 21216973)
- [Acetaminophen co-treated with Propylene Glycol] results in decreased expression of SLCO1A1 mRNA (PMID 17934960)
- TRPA1 gene mutant form results in decreased susceptibility to [Propylene Glycol co-treated with Glycerol] (PMID 39067042)

Effects on cell and tissue processes:
- Propylene Glycol affects regulation of gastrulation, in Embryoid Bodies, Embryonal Carcinoma Stem Cells (PMID 28184906)
- [Propylene Glycol co-treated with Glycerol] results in increased vasoconstriction, in Endothelium, Aorta, Thoracic (PMID 39067042)
- TRPA1 gene mutant form inhibits the reaction [[Propylene Glycol co-treated with Glycerol] results in increased vasoconstriction], in Endothelium, Aorta, Thoracic (PMID 39067042)
